MRPS22: innate immunity interactions
Curated in InnateDB. Organism: Homo sapiens.

- MRPS22 interacts with NFKBIL1 (physical association). anti tag coimmunoprecipitation, embryonic kidney cell line, PMID 17353931; affinity chromatography technology, epithelial cell, embryonic kidney cell line, PMID 17353931
- RNF2 interacts with MRPS22 (physical association). coimmunoprecipitation, epithelial cell, prostate gland, PMID 24457600; affinity chromatography technology, PMID 24457600
- ZNF707 interacts with MRPS22 (physical association). anti tag coimmunoprecipitation, epithelial cell, embryonic kidney cell line, PMID 26186194